Relations of Homo sapiens LRRC3 in Comparative Toxicogenomics Database, through Pathway Commons

LRRC3 is affected by Resveratrol [PMID 23557933]; Silver [PMID 26014281]; aldehyde [PMID 25014914]; benzo[a]pyrene [PMID 19770486, 26238291, 27901495, 30157460]; benzo[e]pyrene [PMID 30157460]; butanal [PMID 26079696]; doxorubicin [PMID 29803840]; ethylparaben [PMID 37690743]; methapyrilene [PMID 30157460]; pentanal [PMID 26079696]; propanal [PMID 26079696]; urethane [PMID 28818685]; valproic acid [PMID 29154799].